Organism: Homo sapiens
Source: CORUM
Cell line: HEK293 cells
Purification: coimmunoprecipitation; gst pull down
Reference: PMID 19464661

Subunits (2):
- RPGRIP1L (RPGRIP1 like): Protein fantom
- TBXA2R (thromboxane A2 receptor): Thromboxane A2 receptor

Complex: RPGRIP1L-TBXA2Rbeta complex
Thromboxane A2 (TXA2), a potent inducer of platelet aggregation and smooth muscle contraction, exerts its action through TXA2 receptor (TP). There are two alternative splicing variants of TP, TP alpha and TP beta. KIAA1005/TPIP (RPGRIP1L) was co-immunoprecipitated with TP alpha or TP beta in HEK293 cells. TP-mediated phosphoinositide hydrolysis, phosphorylation of extracellular signal-regulated kinase (ERK) 1/2 and interleukin-6 production were reduced by the expression of KIAA1005/TPIP. The expression of KIAA1005/TPIP decreased cell-surface TP alpha and TP beta levels. KIAA1005/TPIP is a TP interacting protein that regulates TP-mediated signal transduction negatively (PMID: 19464661). TBXA2R is alternatively spliced, the variant in this complex is variant beta.
Functions: G protein-coupled receptor signaling pathway; thromboxane A2 signaling pathway; regulation of ERK1 and ERK2 cascade
